Regulator: GABRB1
Type: protein
Organism: Homo sapiens
Identifier: P18505
Protein name: Gamma-aminobutyric acid receptor subunit beta-1

Targets:
- GABRB1 is a component of GABA-A (a1-b1-g2) receptor (complex). PMID 18790874
- GABRB1 is a component of GABA-A (a2-b1-g2) receptor (complex). PMID 18790874
- GABRB1 is a component of GABA-A (a3-b1-g2) receptor (complex). PMID 18790874
- GABRB1 is a component of GABA-A (a4-b1-g2) receptor (complex). PMID 18790874
- GABRB1 is a component of GABA-A (a5-b1-g2) receptor (complex). PMID 18790874
- GABRB1 is a component of GABA-A (a6-b1-g2) receptor (complex). PMID 18790874